Benzoate degradation in Escherichia coli O157:H7 str. EDL933
Subsystem of iZ_1308, a genome-scale metabolic model of Escherichia coli O157:H7 str. EDL933. It holds 1 reaction and 1 gene.

1. 3-oxoadipyl-CoA thiolase, EC 2.3.1.16, 2.3.1.174
   Coenzyme A + 3-Oxoadipyl-CoA => Acetyl-CoA + Succinyl-CoA  (cytosol)
   Genes: yqeF [Z4164]
   Rhea 19482, 19483; KEGG R00829; MetaNetX MNXR94967